Reaction: FADH2 + 2 H(+) + 5alpha-cholesta-7,24-dien-3beta-ol = FAD + lathosterol
Mass and charge balanced.
Compounds:
- FADH2 (MNXM1105762; chebi:58307), C27H33N9O15P2, charge -2, SMILES CC1=CC2=C(C=C1C)N(C[C@H](O)[C@H](O)[C@H](O)COP(=O)([O-])OP(=O)([O-])OC[C@H]1O[C@@H](N3C=NC4=C3N=CN=C4N)[C@H](O)[C@@H]1O)C1=C(N2)C(=O)NC(=O)N1
- H(+) (MNXM1; mnx:PROTON), H, charge 1, SMILES [H+]
- 5alpha-cholesta-7,24-dien-3beta-ol (MNXM730468; chebi:16290), C27H44O, charge 0, SMILES CC(C)=CCC[C@@H](C)[C@H]1CC[C@H]2C3=CC[C@H]4C[C@@H](O)CC[C@]4(C)[C@H]3CC[C@]12C
- FAD (MNXM1364149; chebi:57692), C27H33N9O15P2, charge 0, SMILES CC1=CC2=C(C=C1C)N(C[C@H](O)[C@H](O)[C@H](O)COP(=O)(O)OP(=O)(O)OC[C@H]1O[C@@H](N3C=NC4=C3N=CN=C4N)[C@H](O)[C@@H]1O)C1=NC(=O)NC(=O)C1=N2
- lathosterol (MNXM810; chebi:17168), C27H46O, charge 0, SMILES CC(C)CCC[C@@H](C)[C@H]1CC[C@H]2C3=CC[C@H]4C[C@@H](O)CC[C@]4(C)[C@H]3CC[C@]12C

The same reaction in each source database:
- BiGG: Flavin adenine dinucleotide oxidized + 5alpha-Cholest-7-en-3beta-ol = 5alpha-Cholesta-7,24-dien-3beta-ol + Flavin adenine dinucleotide reduced
- VMH: Flavin adenine dinucleotide reduced + 5alpha-cholesta-7,24-dien-3beta-ol => Flavin adenine dinucleotide oxidized + 5alpha-cholest-7-en-3beta-ol

Names: 24-dehydrocholesterol reductase [Precursor]

Source identifiers: BiGG DHCR242r, VMH DHCR242r
MetaNetX MNXR97381
